Curated chemical-gene interactions, Comparative Toxicogenomics Database
Organism: Mus musculus

Interactions in context:
- the compound binds to and results in increased activity of NR1I2 protein (PMID 33049310)
- the compound binds to and results in increased activity of PPARG protein (PMID 33049310)

Compound: flumetralin (MeSH C000617134)
